Enzyme: TAF10
Organism: Homo sapiens
Modification: acetylation
Protein name: Transcription initiation factor TFIID subunit 10

Substrates and sites (the sources may list a subunit or partner of the modifying enzyme):
H3-3B: Lys10 [SIGNOR; PMID 34811519]; Lys15 [SIGNOR; PMID 34811519]
H3-4: Lys10 [SIGNOR; PMID 34811519]; Lys15 [SIGNOR; PMID 34811519]
H3-5: Lys10 [SIGNOR; PMID 34811519]; Lys15 [SIGNOR; PMID 34811519]
H3-7: Lys10 [SIGNOR; PMID 34811519]; Lys15 [SIGNOR; PMID 34811519]
H3C13: Lys10 [SIGNOR; PMID 34811519]; Lys15 [SIGNOR; PMID 34811519]
H3C3: Lys10 [SIGNOR; PMID 34811519]; Lys15 [SIGNOR; PMID 34811519]
H3Y1: Lys10 [SIGNOR; PMID 34811519]
H3Y2: Lys10 [SIGNOR; PMID 34811519]